Mouse KCNJ13 isoforms
GO-CAM causal activity model. Organism: Mus musculus.

Activities:
1. potassium channel activity, enabled by Kcnj13 [direct assay: PMID 31056263]
   part of: potassium ion transmembrane transport [PMID 31056263]

2. activity of PR:000050563 [direct assay: PMID 31056263]
   part of: negative regulation of potassium ion transport [PMID 31056263]
Other statements:
- Kcnj13 (located in plasma membrane) [direct assay: PMID 31056263]

Gene products: Kcnj13